Equation: L-citrulline + H2O + 2 H(+) = L-ornithine + NH4(+) + CO2
Participants:
- L-citrulline [L-citrulline zwitterion]: CHEBI:57743; formula C6H13N3O3, charge 0; SMILES NC(=O)NCCC[C@H]([NH3+])C(=O)[O-]
- H2O [water]: CHEBI:15377; formula H2O, charge 0; SMILES O
- 2 x H(+) [hydron]: CHEBI:15378; formula H, charge 1; SMILES [H+]
- L-ornithine [L-ornithinium(1+)]: CHEBI:46911; formula C5H13N2O2, charge 1; SMILES [NH3+]CCC[C@H]([NH3+])C(=O)[O-]
- NH4(+) [ammonium]: CHEBI:28938; formula H4N, charge 1; SMILES [NH4+]
- CO2 [carbon dioxide]: CHEBI:16526; formula CO2, charge 0; SMILES O=C=O
Reaction SMILES (left to right): NC(=O)NCCC[C@H]([NH3+])C(=O)[O-].[H]O[H].[H+].[H+]>>[NH3+]CCC[C@H]([NH3+])C(=O)[O-].[H][N+]([H])([H])[H].O=C=O
Status: approved, chemically balanced.

Enzymes curated in Swiss-Prot (1 proteins, 1 organisms):
- Francisella tularensis subsp. tularensis (strain SCHU S4 / Schu 4): ctu (Q5NHL7; physiological direction left-to-right; experimental; PMID:19502406)

Literature: PMID:6075416

Enzyme classification: EC 3.5.1.20, citrullinase
Gene Ontology function: GO:0047781 citrullinase activity
Cross-references: MetaCyc CITRULLINASE-RXN; KEGG R00665
Rhea entry RHEA:11940.
